The NmpRSTU multi-component signaling pathway
The NmpRSTU multi-component signaling system of Myxococcus xanthus regulates expression of an oxygen utilization regulon. Colin T. McAllister, et al. J Bacteriol. 2025 Feb;207(2). PMC11841059, F1

Model of the NmpRSTU multi-component signaling pathway. The presence of oxygen is sensed by the SK NmpU. During high oxygen conditions, NmpU phosphorylates NmpT, a likely phosphosink protein. NmpU also phosphorylates the hybrid SK, NmpS. When NmpS is phosphorylated, the remaining portion of the pathway is “OFF.” When oxygen is limiting, NmpU switches to an “OFF” state, NmpS is no longer phosphorylated, and NmpS phosphorylates NmpR. We have previously shown that NmpR binds to the promoter region of pilR and mxan_4236, and in this study identified previously unknown genes regulated by NmpR. The depiction of this model is modified from reference (30)

Automatic matches of the figure's words to Homo sapiens gene names (unchecked): RRM2, RRM1, SERPINA3, ACTG1, ACTG2, FHL5, ACOT7, ACTBL2, POTEKP, POTEM, HIVEP2-DT
